MNXR152212: Murein L,D-endopeptidase (murein5px3p) (periplasm)

Reaction: Two disacharide linked murein units, pentapeptide corsslinked tripeptide (A2pm->A2pm) (middle of chain) + H2O = Two linked disacharide pentapeptide and tripeptide murein units (uncrosslinked, middle of chain)
Mass and charge balanced.
Compounds:
- Two disacharide linked murein units, pentapeptide corsslinked tripeptide (A2pm->A2pm) (middle of chain) (MNXM5970; biggM:murein5px3p), C74H112N14O39, charge -4, SMILES CC(=O)NC1=COC(CO)C2OC3OC(CO)C(OC4OC(CO)C(OC5OC(CO)C(O)C(O)C5NC(C)=O)C(OC(C)C(=O)NC(C)C(=O)NC(CCC(=O)[O-])C(=O)NC(CCCC([NH3+])C(=O)[O-])C(=O)NC(C(=O)[O-])CCCC(C(=O)NC(C)C(=O)NC(C)C(=O)[O-])NC(=O)C(CCC(=O)[O-])NC(=O)C(C)NC(=O)C(C)OC12)C4NC(C)=O)C(O)C3NC(C)=O
- H2O (WATER; mnx:WATER), H2O, charge 0, SMILES [H]O[H]
- Two linked disacharide pentapeptide and tripeptide murein units (uncrosslinked, middle of chain) (MNXM738663; biggM:murein5p3p), C74H114N14O40, charge -4, SMILES CC(=O)NC1=COC(CO)C(OC2OC(CO)C(OC3OC(CO)C(OC4OC(CO)C(O)C(O)C4NC(C)=O)C(OC(C)C(=O)NC(C)C(=O)NC(CCC(=O)[O-])C(=O)NC(CCCC([NH3+])C(=O)[O-])C(=O)[O-])C3NC(C)=O)C(O)C2NC(C)=O)C1OC(C)C(=O)NC(C)C(=O)NC(CCC(=O)[O-])C(=O)NC(CCCC([NH3+])C(=O)[O-])C(=O)NC(C)C(=O)NC(C)C(=O)[O-]

The same reaction in each source database:
- BiGG MLDEP2pp (Murein L,D-endopeptidase (murein5px3p) (periplasm)): Two linked disacharide pentapeptide and tripeptide murein units (uncrosslinked, middle of chain) = H2O H2O + Two disacharide linked murein units, pentapeptide corsslinked tripeptide (A2pm->A2pm) (middle of chain)
